Organism: Escherichia coli K-12 MG1655
Location: Cell inner membrane; Multi-pass membrane protein
General function: Involved in transporter activity
Specific function: Involved in the import of serine into the cell. May be required for phage C1 adsorption by interacting with drcB. May also be involved in ampicillin sensitivity

## Metabolites
D-Serine; Hydrogen ion; L-Serine

## Gene Ontology
Component: cell part; integral to membrane; intrinsic to membrane; membrane part
Function: transporter activity
Process: establishment of localization; transport

## References
PMID 9278503, PMID 15919996, PMID 16738553, PMID 8752353, PMID 8026499

Protein: Serine transporter (sdaC, b2796, UniProt P0AAD6)